TXNL1 (Homo sapiens): relations recorded in Comparative Toxicogenomics Database
Pathway Commons computed the links between genes from records about chemicals. Many just mean that two genes share a chemical or a treatment in the cited papers.

TXNL1 has its expression controlled by NOG [PMID 27188386].
TXNL1 has its state changed by AQP7 [PMID 11972053, 19349280]; AQP9 [PMID 11972053, 19341753, 19349280]; AS3MT [PMID 19349280, 28537708]; CTSL [PMID 19349280, 23968587]; GSTO1 [PMID 16930657, 19349280]; PNP [PMID 12928150, 19248796, 19349280]; SLCO1B1 [PMID 16479312, 19349280].
TXNL1 is affected by (-)-epigallocatechin 3-gallate [PMID 16084531]; 2,4,6-tribromophenol [PMID 31675489]; Bisphenol B [PMID 34186270]; Copper [PMID 20971185, 24690739]; Lactic Acid [PMID 30851411]; N(alpha)-methyl-L-tryptophan [PMID 31054353]; N-acetyl-L-cysteine [PMID 16084531]; N-benzyloxycarbonyl-L-leucyl-L-leucyl-L-leucinal [PMID 19349280]; aflatoxin B1 [PMID 27153756, 28458013]; aflatoxin M1 [PMID 30928695]; aristolochic acid A [PMID 33212167]; arsenite(3-) [PMID 19349280]; beta-naphthoflavone [PMID 19737606]; bisphenol A [PMID 30903817]; bisphenol F [PMID 34186270]; cisplatin [PMID 27594783]; cobalt dichloride [PMID 19320972, 19376846, 24386269]; copper(II) chloride [PMID 17211630]; copper(II) sulfate [PMID 19549813]; cyclosporin A [PMID 20106945, 25562108]; disulfiram [PMID 24690739]; dorsomorphin [PMID 27188386]; ivermectin [PMID 32959892]; microcystin RR [PMID 19111056]; nickel atom [PMID 24768652, 25583101].
TXNL1 is affected by ozone [PMID 35430440]; p-chloromercuribenzoic acid [PMID 26272509, 27188386]; phenobarbital [PMID 19159669]; potassium chromate [PMID 22714537]; sodium arsenite [PMID 30528433]; tebuconazole [PMID 30458266]; tert-butyl hydroperoxide [PMID 31627909]; trichostatin A [PMID 24935251]; valproic acid [PMID 23179753, 25192806, 25979313, 27188386]; vorinostat [PMID 20543569].
TXNL1 is in a complex with PSMA1.